OICR-9429
Homo sapiens, Comparative Toxicogenomics Database, MeSH C000601920

Effects on cell and tissue processes:
- [Benzoates analog results in increased susceptibility to OICR-9429] which results in increased negative regulation of cell population proliferation, in Myeloid Cells, Cell Line, Tumor (PMID 29472718)
